Abcg2, Abcb1a, Abcb1b, Egfr mouse PMID:28790147
GO-CAM causal activity model. Organism: Mus musculus.

Steps, upstream to downstream:
1. activity of Egfr [mutant phenotype: PMID 28790147]
   is causally upstream of or within gene expression [mutant phenotype: PMID 28790147]
2. activity of Egfr [mutant phenotype: PMID 28790147]
   is causally upstream of or within step 3 (xenobiotic transport) [mutant phenotype: PMID 28790147]
3. xenobiotic transport
   input: erlotinib [PMID 28790147]
   occurs in: intestine [PMID 28790147]
4. activity of Egfr [mutant phenotype: PMID 28790147]
   is causally upstream of or within step 5 (xenobiotic transport) [mutant phenotype: PMID 28790147]
5. xenobiotic transport
   input: erlotinib [PMID 28790147]
   occurs in: bladder [PMID 28790147]
6. activity of Abcg2 [direct assay: PMID 28790147]
   is causally upstream of or within epidermal growth factor receptor signaling pathway [direct assay: PMID 28790147]
7. activity of Abcb1a [direct assay: PMID 28790147]
   is causally upstream of or within epidermal growth factor receptor signaling pathway [direct assay: PMID 28790147]
8. activity of Abcb1b [direct assay: PMID 28790147]
   is causally upstream of or within epidermal growth factor receptor signaling pathway [direct assay: PMID 28790147]

Gene products: Abcb1a, Abcb1b, Abcg2, Egfr